Reaction: 2 an rRNA fragment (MNXM163308) = YhaV endonuclease degradation substrate rRNA (MNXM22474) + H2O (WATER)
Not balanced or not checked.

The same reaction in each source database:
- MetaCyc: YhaV endonuclease degradation substrate rRNA + H2O => 2 an rRNA fragment

Names: Physarum polycephalum ribonuclease
EC numbers: 3.1.26.1 (Physarum polycephalum ribonuclease)
Source identifiers: MetaCyc RXN0-6529
MetaNetX MNXR123314
